Pathway figure: AhR−AREG axis defines a signaling pathway between cellular intrinsic redox mechanisms and surrounding TME
Paper: AhR controls redox homeostasis and shapes the tumor microenvironment in BRCA1-associated breast cancer. Shawn P. Kubli, et al. Proc Natl Acad Sci U S A. 2019 Feb 26;116(9):3604-3613. PMC6397541, F7
Automatic matches of the figure's words to Homo sapiens gene names (unchecked): CXCL1, CXCL5, CCL2, AHR, CXCL2, EGFR, CCL5, AREG, TAM, VEGFA

Caption: AhR−AREG axis defines a signaling pathway between cellular intrinsic redox mechanisms and surrounding TME. See for detailed description.
